One lipid class (a kind of Monoacylglycero-3-phosphoethanolamine), from SwissLipids.
SMILES: [NH3+]CCOP([O-])(=O)OCC(CO)OC([*])=O

This is 2-acylglycero-3-phosphoethanolamine.